Reaction: 1,2-Diacyl-sn-glycerol + CDP-dimethylethanolamine <-> CMP + Phosphatidyl-N-dimethylethanolamine (SABIO-RK)

Saccharomyces cerevisiae: Transferases for other substituted phosphate groups (EC 2.7.8), CPT1 (P17898). Source: sn-1,2-diacylglycerol choline- and ethanolaminephosphotransferases in Saccharomyces cerevisiae. Mixed micellar analysis of the CPT1 and EPT1 gene products (PMID 1847919).
  - CDP-dimethylethanolamine + 1,2-Diacyl-sn-glycerol => Phosphatidyl-N-dimethylethanolamine + CMP; cofactor Dioleoylphosphatidylcholine, Mg2+; rate law Michaelis-Menten; pH 7.5, 25 °C; concentration(1,2-Diacyl-sn-glycerol) 0.1 mol, concentration(Mg2+) 0.02 M, concentration(Dioleoylphosphatidylcholine) 0.1 mol, Vmax 1.167e-09 mol s^-1 g^-1, Km(CDP-dimethylethanolamine) 0.000137 M
Saccharomyces cerevisiae: Transferases for other substituted phosphate groups (EC 2.7.8), EPT1 (P22140). Source: sn-1,2-diacylglycerol choline- and ethanolaminephosphotransferases in Saccharomyces cerevisiae. Mixed micellar analysis of the CPT1 and EPT1 gene products (PMID 1847919).
  - CDP-dimethylethanolamine + 1,2-Diacyl-sn-glycerol => Phosphatidyl-N-dimethylethanolamine + CMP; cofactor Dioleoylphosphatidylcholine, Mg2+; rate law Michaelis-Menten; pH 7.5, 25 °C; concentration(Mg2+) 0.02 M, Km(CDP-dimethylethanolamine) 2.9e-05 M, Vmax 7e-09 mol s^-1 g^-1, concentration(1,2-Diacyl-sn-glycerol) 0.1 mol, concentration(Dioleoylphosphatidylcholine) 0.1 mol
Saccharomyces cerevisiae: Transferases for other substituted phosphate groups (EC 2.7.8), EPT1 (P22140), CPT1 (P17898). Source: sn-1,2-diacylglycerol choline- and ethanolaminephosphotransferases in Saccharomyces cerevisiae. Mixed micellar analysis of the CPT1 and EPT1 gene products (PMID 1847919).
  - CDP-dimethylethanolamine + 1,2-Diacyl-sn-glycerol => CMP + Phosphatidyl-N-dimethylethanolamine; cofactor Dioleoylphosphatidylcholine, Mg2+; rate law Michaelis-Menten; pH 7.5, 25 °C; concentration(Mg2+) 0.02 M, concentration(Dioleoylphosphatidylcholine) 0.1 mol, Vmax 7.333e-09 mol s^-1 g^-1, concentration(1,2-Diacyl-sn-glycerol) 0.1 mol, Km(CDP-dimethylethanolamine) 2.7e-05 M